tizanidine
Homo sapiens, Comparative Toxicogenomics Database, MeSH C023754

Interactions in context:
- Ciprofloxacin inhibits the reaction [CYP1A2 protein affects the metabolism of tizanidine] (PMID 15592331)
- CYP1A2 protein affects the metabolism of tizanidine (PMID 15592331, 16198659)
- CYP1A2 protein results in increased metabolism of tizanidine (PMID 17618427)
- [[Ethinyl Estradiol co-treated with Gestodene] results in decreased activity of CYP1A2 protein] which results in decreased metabolism of tizanidine (PMID 16198659)
- rofecoxib inhibits the reaction [CYP1A2 protein results in increased metabolism of tizanidine] (PMID 15834531, 16934051)

Effects on cell and tissue processes:
- rofecoxib promotes the reaction [tizanidine results in decreased regulation of blood pressure], in Cardiovascular System (PMID 16934051)
